Automatic matches of the figure's words to Homo sapiens gene names (unchecked): MTOR, PTEN, CTLA4
Automatic matches of the figure's words to Mus musculus gene names (unchecked): Mtor, Pten, Ctla4

Caption: Changes in the mTOR metabolic pathway due to stress created by CTI triggers anergy in T cells, delaying adaptive immune responses by supporting the induction of pro-inflammatory cytokines, leading to chronic inflammatory conditions and delay/inhibit wound healing.
Paper: The Role of the Inflammatory Response in Mediating Functional Recovery Following Composite Tissue Injuries. Naveena B. Janakiram, et al. Int J Mol Sci. 2021 Dec;22(24):13552. PMC8705789, F3
Pathway figure: The Inflammatory Response in Mediating Functional Recovery Following Composite Tissue Injuries
